sulfite oxidase
KEGG ortholog K00387
Symbol: SUOX
EC: 1.8.3.1

Reactions catalysed:
- Sulfite + Oxygen + H2O <=> Sulfate + Hydrogen peroxide (R00533)

Pathways:
- Sulfur metabolism (map00920)
- Metabolic pathways (map01100)
- Microbial metabolism in diverse environments (map01120)

Diseases:
- Sulfite oxidase deficiency (H01237)

Functional classification:
- Enzymes > 1. Oxidoreductases > 1.8  Acting on a sulfur group of donors > 1.8.3  With oxygen as acceptor > 1.8.3.1  sulfite oxidase

Genes in model organisms:
- Homo sapiens (human): SUOX
- Mus musculus (house mouse): Suox
- Drosophila melanogaster (fruit fly): shop
- Caenorhabditis elegans (nematode): suox-1
- Arabidopsis thaliana (thale cress): SOX
- Rattus norvegicus (rat): Suox
- Danio rerio (zebrafish): suox
- Oryza sativa japonica (Japanese rice): 4346125, 4352143

Cross-references:
- GO: 0008482

References:
- Garrett RM et al. Molecular cloning of human liver sulfite oxidase. Biochim Biophys Acta 1262:147-9 (1995) PMID:7599189
